Protein O-linked glycosylation (O-linked GalNAcylation) (Dmel)
GO-CAM causal activity model. Organism: Drosophila melanogaster.
CHEBI:59523 O-glycoprotein is not available in ChEBI
Gene products: C1GalTA, GlcAT-P, Pgant1

Activities in causal order:
1. polypeptide N-acetylgalactosaminyltransferase activity, enabled by Pgant1 [PMID 11925450]
   input: Protein serine [PMID 11925450]; UDP-N-acetyl-alpha-D-galactosamine(2-) [PMID 11925450]
   occurs in: Golgi membrane [PMID 11925450]
   part of: protein O-linked glycosylation via N-acetylgalactosamine [PMID 11925450]
   provides input for step 2 (C1GalTA N-acetylgalactosaminide beta-1,3-galactosyltransferase activity) [PMID 11925450]

2. N-acetylgalactosaminide beta-1,3-galactosyltransferase activity, enabled by C1GalTA [PMID 18985719]
   input: UDP-alpha-D-galactose(2-) [PMID 18985719]
   occurs in: Golgi membrane [GO_REF:0000024]
   part of: protein O-linked glycosylation via N-acetylgalactosamine [PMID 35504880]
   provides input for step 3 (GlcAT-P galactosyl beta-1,3 N-acetylgalactosamine beta-1,3-glucuronosyltransferase activity) [PMID 18985719]

3. galactosyl beta-1,3 N-acetylgalactosamine beta-1,3-glucuronosyltransferase activity, enabled by GlcAT-P [PMID 12511570]
   input: UDP-alpha-D-glucuronate(3-) [PMID 12511570]
   occurs in: Golgi apparatus [PMID 22132223]
   part of: protein O-linked glycosylation via N-acetylgalactosamine [PMID 26751495]